Reaction: CO2 + IDP + 3-Fluoro-phosphoenolpyruvate <-> ITP + 3-Fluorooxaloacetate (SABIO-RK)

Gallus gallus: phosphoenolpyruvate carboxykinase (GTP) (EC 4.1.1.32), PCK2 (P21642). Source: The purification, characterization, and activation of phosphoenolpyruvate carboxykinase from chicken liver mitochondria (PMID 7068603).
  3-Fluoro-phosphoenolpyruvate + IDP + CO2 => 3-Fluorooxaloacetate + ITP; tissue liver; activated by Mn2+; rate law Michaelis-Menten; pH 7.5, 25 °C; concentration(IDP) 0.002 M, Vmax 2.233e-05 mol s^-1 g^-1, concentration(3-Fluoro-phosphoenolpyruvate) 0 to 0.00046 M, concentration(CO2) 0.2 M, concentration(Mn2+) 0.004 M, Km(3-Fluoro-phosphoenolpyruvate) 5.2e-05 M